Relations of Homo sapiens all-trans-retinal in HumanCyc, through Pathway Commons
Pathway Commons derived these pairs by rule from the database's reactions. Any PMIDs belong to those reactions, and may not test the pair.

all-trans-retinal is produced from all-trans-retinol [PMID 1889753, 2935875, 3013304, 9228021, 9677409, 10329026 and 2 more].
all-trans-retinal is used to produce all-trans-retinoate; hydrogen peroxide.